Type: small molecule
Organism: Homo sapiens

Targets:
[this small molecule] up-regulates the quantity of hydrosulfide (small molecule) as its precursor. PMID 19961860
[this small molecule] up-regulates the quantity of pyruvate (small molecule) as its precursor. PMID 19961860

Regulator: L-cysteine zwitterion
Identifier: CHEBI:35235